Compound: Tolclofos-methyl
KEGG compound C18407

## Properties
* Formula: C9H11Cl2O3PS
* Exact mass: 299.9544
* Mol weight: 301.13

## Classification
* Pesticides > Pesticides > Fungicides > Organophosphorus fungicides

## Cross-references
* CAS: 57018-04-9
* PubChem: 124489081
* ChEBI: 81731
